gntRKPZ
Bacillus subtilis 168, DBTBS 4.1

Genes; Synonyms; Direction; Genome position; function, COG ID and conserved groups, where given
gntR; +; 4113417..4114148; COG1802K; gntR-BAC x0770-BAC x1154-BAC x1448-BAC
gntK; +; 4114141..4115682; COG1070G; gntK-STA
gntP; +; 4115711..4117057; COG2610GE; gntP-BAC
gntZ; +; 4117080..4118486; COG0362G
Operon evidence: S1 nuclease mapping; Northern blotting (5.5 kb transcript)
Reference: Fujita Y, et al. (1986), Yoshida K, et al. (2000)
Comments: Main termination site, as determined by S1 nuclease mapping, is at position 4117549 (first T in the T stretch TTTTTTTCTT). Fujita et al. show that two internal promoters exist, for unknown sigma factor, upstream of gntZ. Yoshida shows a monocistronic 2.0 kb gntZ transcript.
Binding factor
Regulation; Location; Absolute position; Binding seq.(cis-element); Experimental evidence
CcpA; Negative; +138:+160; 4113520..4113542; TGATTGAAAGCGGTACCATTTTA
Miwa Y, et al. (1993): SDM S1 HB Chauvaux S, et al. (1998): DB RG Miwa Y, et al. (2000): RG Kim JH, et al. (2005): FT
CcpB; Negative; ND; ND; ND
Chauvaux S, et al. (1998): DB RG
GntR; Negative; -10:+12; 4113373..4113394; ATACTTGTATACAAGTATACTC
Yoshida K, et al. (1995): SDM GS FT
SigA; Promoter; -47:+16; 4113336..4113398; ATGAAAGTGTTTGCATAAAAGAAATATTCACGTTATCATACTTGTATACAAGTATACTCCTTG
Fujita Y, et al. (1986): S1
SigA; Promoter; -42:+26; 4117012..4117079; CGTTGCTGGACTGGGATTCATTTTATTGTTAAGTTTAGTTGTATGAAATTAAGAAGGAGCTGTAACAC
Fujita Y, et al. (1986): S1
unknown; Promoter; -49:+19; 4117012..4117079; CGTTGCTGGACTGGGATTCATTTTATTGTTAAGTTTAGTTGTATGAAATTAAGAAGGAGCTGTAACAC
Fujita Y, et al. (1986): S1
Terminator sequence; Absolute position; Position from stop codon; Free energy [kcal/mol]
Downstream of
AAAAACACGGTCAGTTTCAACTGAACCGTGTTTTTTTCTTCTATC >>>>>>>>>> <<<<<<<<<<<
gntZ
